Drug: Moxilubant maleate (USAN)
KEGG drug D05085

Properties
- Formula: C26H37N3O4. C4H4O4
- Exact mass: 571.2894
- Mol weight: 571.6618

Efficacy
- Anti-inflammatory, Antipsoriatic, Antirheumatic

Targets
- LTB4R

Pathways of the targets
- Neuroactive ligand-receptor interaction (hsa04080)

Class
- Anti-allergic agent
- DG01541  Cysteinyl leukotriene receptor antagonist

Classification
- Drug groups > Anti-allergic agent > DG01541  Cysteinyl leukotriene receptor antagonist
- Target-based classification of drugs > G Protein-coupled receptors > Rhodopsin family > Leukotriene > LTB4R

Comment
- nonsteroidal anti-inflammatory drug (NSAID)

Cross-references
- CAS: 147398-01-4
- PubChem: 47206812
- LigandBox: D05085
